ACOT1 (Homo sapiens): relations recorded in HumanCyc
These relations were computed from reaction records, so a cited paper may support only one of the underlying steps.

ACOT1 catalyses a step that follows the step catalysed by FADS1 [PMID 10601301].
ACOT1 catalyses a step that precedes the step catalysed by AACS [PMID 7061490, 11696000, 12623130, 15638818, 16423998, 16934754 and 11 more]; ABHD14B [PMID 16940157, 31478652]; ACAA1 [PMID 6766863, 11330072, 16940157]; ACAA2 [PMID 16940157, 18371312]; ACAT1 [PMID 5725512, 16940157, 17371050]; ACAT2 [PMID 15733928, 16940157]; ACLY [PMID 1371749, 11696000, 15638818, 16423998, 16934754, 16940157 and 15 more]; ACSF3 [PMID 16940157, 21846720]; ACSL3 [PMID 10548543, 11696000, 11889465, 12525535, 15638818, 16423998 and 14 more]; ACSL6 [PMID 10548543, 11696000, 15638818, 15655248, 16423998, 16934754 and 11 more]; ACSM1 [PMID 10434065, 11470804, 16940157]; ACSM3 [PMID 16940157]; ACSM4 [PMID 16940157]; ACSM5 [PMID 16940157]; ACSM6 [PMID 16940157]; ACSS1 [PMID 16940157]; ACSS2 [PMID 10843999, 11696000, 15638818, 16423998, 16934754, 16940157 and 8 more]; ACSS3 [PMID 16940157]; ALDH1B1 [PMID 16940157]; ALDH3A1 [PMID 16940157]; ALDH3B1 [PMID 16940157]; ALDH3B2 [PMID 16940157]; ALDH6A1 [PMID 1527093, 10947204, 16940157]; BCKDHA [PMID 2365818, 3718468, 9621512, 16940157]; BCKDHB [PMID 2365818, 3718468, 9621512, 16940157].
ACOT1 catalyses a step that precedes the step catalysed by CPT1A [PMID 9691089, 16940157]; CPT1B [PMID 9344464, 16940157]; CPT1C [PMID 16940157]; CPT2 [PMID 1528846, 16940157]; DBT [PMID 2365818, 3718468, 9621512, 16940157]; DHTKD1 [PMID 16940157, 23141293]; DLD [PMID 2365818, 3718468, 9621512, 16940157]; HADHB [PMID 7639525, 16940157]; PTGS2 [PMID 15753205]; SCP2 [PMID 10706581, 16940157]; SLC27A4 [PMID 15653672, 16940157]; SLC27A5 [PMID 10479480, 10749848, 11696000, 11980911, 15638818, 16423998 and 10 more].
ACOT1 controls consumption of (5Z,8Z,11Z,14Z,17Z)-icosapentaenoyl-CoA(4-); palmitoyl-CoA(4-) [PMID 16940157].
ACOT1 controls production of all-cis-5,8,11,14,17-icosapentaenoate; hexadecanoate [PMID 16940157].